alpha-MSH
Mus musculus, Comparative Toxicogenomics Database, MeSH D000521

Alpha-MSH results in increased expression of protein:
- Mitf, Tyr, Tyrp1 (PMID 29486182)

Alpha-MSH results in increased phosphorylation of protein:
- Mapk1, Mapk3 (PMID 29486182)

Alpha-MSH analog results in increased expression of mRNA:
- Retn (PMID 15522996)

Alpha-MSH results in increased activity of protein:
- Tyr (PMID 28051915)

Interactions in context:
- 2-(2-amino-3-methoxyphenyl)-4H-1-benzopyran-4-one inhibits the reaction [alpha-MSH results in increased phosphorylation of MAPK1 protein] (PMID 29486182)
- 2-(2-amino-3-methoxyphenyl)-4H-1-benzopyran-4-one inhibits the reaction [Phytol promotes the reaction [alpha-MSH results in increased phosphorylation of MAPK1 protein]] (PMID 29486182)
- Acetylcysteine affects the reaction [Phytol promotes the reaction [alpha-MSH results in increased phosphorylation of MAPK1 protein]] (PMID 29486182)
- Phytol promotes the reaction [alpha-MSH results in increased phosphorylation of MAPK1 protein] (PMID 29486182)
- Resveratrol promotes the reaction [alpha-MSH results in increased phosphorylation of MAPK1 protein] (PMID 29486182)
- 2-(2-amino-3-methoxyphenyl)-4H-1-benzopyran-4-one inhibits the reaction [alpha-MSH results in increased phosphorylation of MAPK3 protein] (PMID 29486182)
- 2-(2-amino-3-methoxyphenyl)-4H-1-benzopyran-4-one inhibits the reaction [Phytol promotes the reaction [alpha-MSH results in increased phosphorylation of MAPK3 protein]] (PMID 29486182)
- Acetylcysteine affects the reaction [Phytol promotes the reaction [alpha-MSH results in increased phosphorylation of MAPK3 protein]] (PMID 29486182)
- Phytol promotes the reaction [alpha-MSH results in increased phosphorylation of MAPK3 protein] (PMID 29486182)
- Resveratrol promotes the reaction [alpha-MSH results in increased phosphorylation of MAPK3 protein] (PMID 29486182)
- 2-(2-amino-3-methoxyphenyl)-4H-1-benzopyran-4-one inhibits the reaction [benzyloxycarbonylleucyl-leucyl-leucine aldehyde inhibits the reaction [[Phytol inhibits the reaction [alpha-MSH results in increased expression of MITF protein]] which results in decreased ubiquitination of MITF protein]] (PMID 29486182)
- 2-(2-amino-3-methoxyphenyl)-4H-1-benzopyran-4-one inhibits the reaction [Phytol inhibits the reaction [alpha-MSH results in increased expression of MITF protein]] (PMID 29486182)
- 2-(2-amino-3-methoxyphenyl)-4H-1-benzopyran-4-one promotes the reaction [alpha-MSH results in increased expression of MITF protein] (PMID 29486182)
- Acetylcysteine inhibits the reaction [Phytol inhibits the reaction [alpha-MSH results in increased expression of MITF protein]] (PMID 29486182)
- benzyloxycarbonylleucyl-leucyl-leucine aldehyde inhibits the reaction [Phytol inhibits the reaction [alpha-MSH results in increased expression of MITF protein]] (PMID 29486182)
- benzyloxycarbonylleucyl-leucyl-leucine aldehyde inhibits the reaction [[Phytol inhibits the reaction [alpha-MSH results in increased expression of MITF protein]] which results in decreased ubiquitination of MITF protein] (PMID 29486182)
- Phytol inhibits the reaction [alpha-MSH results in increased expression of MITF protein] (PMID 29486182)
- [Phytol inhibits the reaction [alpha-MSH results in increased expression of MITF protein]] which results in decreased ubiquitination of MITF protein (PMID 29486182)
- Resveratrol inhibits the reaction [alpha-MSH results in increased expression of MITF protein] (PMID 29486182)
- 2-(2-amino-3-methoxyphenyl)-4H-1-benzopyran-4-one inhibits the reaction [Phytol inhibits the reaction [alpha-MSH results in increased expression of TYR protein]] (PMID 29486182)
- 2-(2-amino-3-methoxyphenyl)-4H-1-benzopyran-4-one promotes the reaction [alpha-MSH results in increased expression of TYR protein] (PMID 29486182)
- alisol B inhibits the reaction [alpha-MSH results in increased activity of TYR protein] (PMID 28051915)
- glabridin inhibits the reaction [alpha-MSH results in increased activity of TYR protein] (PMID 28051915)
- Phytol inhibits the reaction [alpha-MSH results in increased expression of TYR protein] (PMID 29486182)
- Resveratrol inhibits the reaction [alpha-MSH results in increased expression of TYR protein] (PMID 29486182)
- Phytol inhibits the reaction [alpha-MSH results in increased expression of TYRP1 protein] (PMID 29486182)

Effects on cell and tissue processes:
- 2-(2-amino-3-methoxyphenyl)-4H-1-benzopyran-4-one inhibits the reaction [Phytol inhibits the reaction [alpha-MSH results in increased melanin biosynthetic process]], in Melanocytes, Cell Line, Tumor (PMID 29486182)
- 2-(2-amino-3-methoxyphenyl)-4H-1-benzopyran-4-one promotes the reaction [alpha-MSH results in increased melanin biosynthetic process], in Melanocytes, Cell Line, Tumor (PMID 29486182)
- alpha-MSH results in increased melanin biosynthetic process, in Melanocytes, Cell Line, Tumor (PMID 29486182)
- kojic acid affects the reaction [alpha-MSH results in increased melanin biosynthetic process], in Melanocytes, Cell Line, Tumor (PMID 29486182)
- Phytol inhibits the reaction [alpha-MSH results in increased melanin biosynthetic process], in Melanocytes, Cell Line, Tumor (PMID 29486182)
- Resveratrol affects the reaction [alpha-MSH results in increased melanin biosynthetic process], in Melanocytes, Cell Line, Tumor (PMID 29486182)
- [Acetylcysteine co-treated with alpha-MSH] results in decreased reactive oxygen species biosynthetic process, in Melanocytes, Cell Line, Tumor (PMID 29486182)
- Acetylcysteine inhibits the reaction [[Phytol co-treated with alpha-MSH] results in increased reactive oxygen species biosynthetic process], in Melanocytes, Cell Line, Tumor (PMID 29486182)
- [Phytol co-treated with alpha-MSH] results in increased reactive oxygen species biosynthetic process, in Melanocytes, Cell Line, Tumor (PMID 29486182)
